Organism: Korarchaeum cryptofilum (strain OPF8)

Sub-pathway: (S)-dihydroorotate from bicarbonate
Step 2 of 3: Aspartate carbamoyltransferase catalytic subunit, gene pyrB (Kcr_0154), UniProt B1L385, EC 2.1.3.2
  carbamoyl phosphate + L-aspartate = N-carbamoyl-L-aspartate + phosphate + H(+) [RHEA:20013]
  Function: Catalyzes the condensation of carbamoyl phosphate and aspartate to form carbamoyl aspartate and inorganic phosphate, the committed step in the de novo pyrimidine nucleotide biosynthesis pathway.
  Evidence for the pathway: by sequence model

Pathway: UMP biosynthesis via de novo pathway (pyrimidine metabolism) in Korarchaeum cryptofilum (strain OPF8).
